Succinate dehydrogenase cytochrome b556 subunit (sdhC, b0721, UniProt P69054); also called Cytochrome b-556

Organism: Escherichia coli K-12 MG1655
Location: Cell inner membrane; Multi-pass membrane protein
General function: Involved in succinate dehydrogenase activity
Specific function: Membrane-anchoring subunit of succinate dehydrogenase (SDH)

Reactions:
Succinic acid + Acceptor <=> Fumaric acid + Reduced acceptor
Succinic acid + Ubiquinone-8 => Fumaric acid + Ubiquinol 8 + Ubiquinol-8
Succinic acid + Coenzyme Q9 => Fumaric acid + Ubiquinol-9
Ubiquinone-0 + Succinic acid => Ubiquinol-0 + Fumaric acid

Metabolites:
FAD; FADH2; Fumaric acid; Hydroquinone; Quinone; Succinic acid; Ubiquinol-1; Ubiquinol-10; Ubiquinol-2; Ubiquinol-3; Ubiquinol-4; Ubiquinol-5; Ubiquinol-6; Ubiquinol-7; Ubiquinol-8; Ubiquinol-9; Ubiquinone-0; Ubiquinone-1; Ubiquinone-10; Ubiquinone-2; Ubiquinone-3; Ubiquinone-4; Ubiquinone-5; Ubiquinone-6; Ubiquinone-7; Ubiquinone-8

Gene Ontology:
Component: cell part; membrane; membrane part; plasma membrane part; plasma membrane succinate dehydrogenase complex
Function: catalytic activity; electron carrier activity; oxidoreductase activity; oxidoreductase activity, acting on the CH-CH group of donors; succinate dehydrogenase activity
Process: acetyl-CoA catabolic process; acetyl-CoA metabolic process; cellular metabolic process; coenzyme metabolic process; cofactor metabolic process; metabolic process; tricarboxylic acid cycle

References:
PMID 9278503, PMID 15919996, PMID 16738553, PMID 16407191, PMID 11259408, PMID 8905232, PMID 19710024, PMID 9521736, PMID 3309132, PMID 6383359, PMID 9822661, PMID 12560550